FOXO transcription factors: key regulators of cellular quality control
FOXO transcription factors: key regulators of cellular quality control. Ashley E. Webb, et al. Trends Biochem Sci. ;39(4):159-169. PMC4021867, F3

FOXO directly regulates transcription of the E3 ubiquitin ligases Atrogin-1 and Murf1, which target substrates for proteasomal degradation. In hESC, FOXO4 activates transcription of the proteasomal regulatory subunit Psmd11 (rpn-6.1 in C. elegans) thereby maintaining high proteasomal activity in these cells.

Text mining of the figure suggests these Homo sapiens genes: SMC3, CTAA1, LNPEP, SERPINB6, HACD1, CAP1, SORBS1, BRD4, CAP2, PSMD11, PSMA1, PSMA2, PSMA3, PSMA4, PSMA5, PSMA6, PSMA7, PSMA8, PSMB1, PSMB10, PSMB2, PSMB3, PSMB4, PSMB5, PSMB6, PSMB7, PSMB8, PSMB9, PSMC1, PSMC2, PSMC3, PSMC4, PSMC5, PSMC6, PSMD1, PSMD10, PSMD12, PSMD13, PSMD14, PSMD2, PSMD3, PSMD4, PSMD5, PSMD6, PSMD7, PSMD8, PSMD9, PSME1, PSME2, PSME3, PSMF1, SEM1, USP5, TRIM63
